MNXR136659: Enoyl_CoA_hydratase_1

Reaction: M_2Methyl_but_2_enoyl_CoA (MNXM12157) + H2O (WATER) = (2S,3S)-3-hydroxy-2-methylbutanoyl-CoA (MNXM1364015)
Not balanced or not checked.

The same reaction in each source database:
- ModelSEED rxn11385 (Enoyl_CoA_hydratase_1; ECOAH1): H2O + M_2Methyl_but_2_enoyl_CoA = H+ + 2-methyl-3-hydroxy-butyryl-CoA
